A KEGG ortholog group

[Diseases]
  Keutel syndrome (H00500)

[Functional classification]
  KEGG Orthology (KO) > Not Included in Pathway or Brite > Unclassified: signaling and cellular processes > Signaling proteins

This ortholog is matrix Gla protein.
KEGG ortholog K19481
Symbol: MGP

[Genes in model organisms]
  Homo sapiens (human): MGP
  Mus musculus (house mouse): Mgp
  Rattus norvegicus (rat): Mgp
  Danio rerio (zebrafish): mgp

[Cross-references]
  GO: 0008147

[References]
  Jia G et al. Role of matrix Gla protein in angiotensin II-induced exacerbation of vascular calcification. Am J Physiol Heart Circ Physiol 303:H523-32 (2012) PMID:22796540
  Proudfoot D and Shanahan CM. Molecular mechanisms mediating vascular calcification: role of matrix Gla protein. Nephrology (Carlton) 11:455-61 (2006) PMID:17014561
